Pathway figure: Therapeutic Effect of Gypenosides on Antioxidant Stress Injury in Orbital Fibroblasts of Graves' Orbitopathy
Paper: Therapeutic Effect of Gypenosides on Antioxidant Stress Injury in Orbital Fibroblasts of Graves' Orbitopathy. Chao Ma, et al. J Immunol Res. 2022;2022:4432584. PMC9499793, F15
Text mining of the figure suggests these Homo sapiens genes: BCL2, BAX, MTOR
Text mining of the figure suggests these Mus musculus genes: Bcl2, Bax, Mtor

Caption: Schematic diagram of changes in orbital fibroblasts under the intervention of oxidative stress and gypenosides. Under the condition of oxidative stress, the increase of endogenous ROS leads to the occurrence of endoplasmic reticulum stress. On the one hand, endoplasmic reticulum stress induces the occurrence of autophagy. If the oxidative stress damage is serious, autophagy cannot fully digest the damaged organelles. It will lead to increased ROS production and promote the start of apoptosis-related processes leading to apoptosis. On the other hand, endoplasmic reticulum stress can promote ERK phosphorylation, allowing Nrf2 to interact with its inhibitor under oxidative stress, causing Nrf2 to accumulate in the cytoplasm, and Nrf2 translocated to the nucleus and combined with antioxidant response elements. Gypenosides as an antioxidant can enhance the role of endogenous Nrf2 pathway activator. Under oxidative stress, gypenosides can promote ERK phosphorylation and accelerate the dissociation of Nrf2 from Keap1, resulting in more Nrf2 translocation to the nucleus. NRF2 binds through antioxidant response elements and regulates the expression of its downstream target gene (HO-1), to prevent oxidative stress and damage.
